NAD(+) biosynthesis in Fusobacterium nucleatum subsp. nucleatum (strain ATCC 25586 / DSM 15643 / BCRC 10681 / CIP 101130 / JCM 8532 / KCTC 2640 / LMG 13131 / VPI 4355)

Class: Cofactor biosynthesis

Sub-pathway: deamido-NAD(+) from nicotinate D-ribonucleotide
Step 1 of 1: Probable nicotinate-nucleotide adenylyltransferase, gene nadD (FN1132), UniProt Q8REH1, EC 2.7.7.18
  nicotinate beta-D-ribonucleotide + ATP + H(+) = deamido-NAD(+) + diphosphate [RHEA:22860]
  Evidence for the pathway: by sequence model

Sub-pathway: NAD(+) from deamido-NAD(+) (ammonia route)
Step 1 of 1: NH(3)-dependent NAD(+) synthetase, gene nadE (FN1202), UniProt Q8REA7, EC 6.3.1.5
  deamido-NAD(+) + NH4(+) + ATP = AMP + diphosphate + NAD(+) + H(+) [RHEA:21188]
  Function: Catalyzes the ATP-dependent amidation of deamido-NAD to form NAD. Uses ammonia as a nitrogen source.
  Evidence for the pathway: by sequence model

Sub-pathway: quinolinate from iminoaspartate
Step 1 of 1: Quinolinate synthase, gene nadA (FN0008), UniProt Q8R6C9, EC 2.5.1.72
  iminosuccinate + dihydroxyacetone phosphate => quinolinate + phosphate + 2 H2O + H(+) [RHEA:25888]
  Cofactors: [4Fe-4S] cluster
  Location: Cytoplasm
  Evidence for the pathway: by similarity
